Complex: Actn4-Alms1 complex
Species: Mus musculus
Database: CORUM
Functions: endocytic recycling
Cell line: kidney
Purification: coimmunoprecipitation
Reference: PMID 22693585

Subunits (2):
- Actn4 (actinin alpha 4): Alpha-actinin-4
- Alms1 (ALMS1, centrosome and basal body associated): Alstrom syndrome protein 1 homolog
